2-amino-1-methyl-6-phenylimidazo(4,5-b)pyridine
Caenorhabditis elegans, Comparative Toxicogenomics Database, MeSH C049584

Effects on cell and tissue processes:
- 2-amino-1-methyl-6-phenylimidazo(4,5-b)pyridine affects circadian rhythm (PMID 39254834)
- pterostilbene inhibits the reaction [2-amino-1-methyl-6-phenylimidazo(4,5-b)pyridine affects circadian rhythm] (PMID 39254834)
